Spermidine biosynthesis in Yersinia pestis bv. Antiqua (strain Nepal516)

Class: Amine and polyamine biosynthesis

Sub-pathway: spermidine from putrescine
Step 1 of 1: Polyamine aminopropyltransferase, gene speE (YPN_0677), UniProt Q1CLX1, EC 2.5.1.16
  S-adenosyl 3-(methylsulfanyl)propylamine + putrescine = S-methyl-5'-thioadenosine + spermidine + H(+) [RHEA:12721]
  Location: Cytoplasm
  Evidence for the pathway: by sequence model
